AMP biosynthesis via de novo pathway in Candida albicans (strain SC5314 / ATCC MYA-2876) (Yeast)

Class: Purine metabolism

Sub-pathway: AMP from IMP
Step 1 of 2: Adenylosuccinate synthetase, gene ADE12 (CAALFM_C109640WA), UniProt P0CH96, EC 6.3.4.4
  IMP + L-aspartate + GTP = N(6)-(1,2-dicarboxyethyl)-AMP + GDP + phosphate + 2 H(+) [RHEA:15753]
  Cofactors: Mg(2+)
  Location: Cytoplasm
  Function: Plays an important role in the de novo pathway and in the salvage pathway of purine nucleotide biosynthesis. Catalyzes the first committed step in the biosynthesis of AMP from IMP (By similarity).
  Evidence for the pathway: by sequence model
